# TNPO1
Organism: Homo sapiens
Identifier: Q92973
Protein name: Transportin-1

Regulation collected from pathway and interaction resources:
1. RANBP2 (E3 SUMO-protein ligase RanBP2) activates TNPO1 [HPRD, SIGNOR; PMID 9144189, 32161167]
2. Signalling regulators without a cited paper, each activates TNPO1: VCAM1 [Wang]
3. E2F4 (Transcription factor E2F4) regulates transcription of TNPO1 [HTRIdb, PAZAR, ReMap, DoRothEA confidence B; PMID 17531812]
4. FOXP3 (Forkhead box protein P3) regulates transcription of TNPO1 [HTRIdb; PMID 20554955]
5. IRF3 (Interferon regulatory factor 3) induces transcription of TNPO1 [TRRUST, DoRothEA confidence D; PMID 20483755]
6. hsa-miR-129 targets the mRNA of TNPO1 [miRecords; PMID 19487295]
7. Binding partners, no direction known: HNRNPD [BioGRID, HINT, HPRD; PMID 16045768, 17936704, 35271311, 9632798]; HNRNPM [DIP, HINT, IntAct, Lit-BM-17; PMID 17435768]; NXF1 [HINT, HPRD, SPIKE; PMID 10668806, 17936704, 21965294, 16713569]; RAN [BioGRID, HINT, HPRD, Lit-BM-17, SPIKE; PMID 10353245, 12384575, 27114554, 35271311, 10944119, 11024021, 17145710]; TNPO1 [HINT, HPRD; PMID 16901787, 17435768, 17997969, 27618664, 29677513, 10875935, 9144189]

Intercellular roles and location: intracellular